Pathway figure: The dual ERK1-dependent impact on regulated processing and transcription of PrPc
Paper: The Extracellular Regulated Kinase-1 (ERK1) Controls Regulated α-Secretase-mediated Processing, Promoter Transactivation, and mRNA Levels of the Cellular Prion Protein. Moustapha Cissé, et al. J Biol Chem. 2011 Aug 19;286(33):29192-29206. PMC3190726, F11
Text mining of the figure suggests these Homo sapiens genes: C1R, PRKCI, FGFR3, PRKCH, C1QC, C1QA, PRKCZ, MAPK3, PRKD3, FOS, FOSL1, JUN, C1QB, JUND, PRKCQ, PRKCB, C1S, JUNB, PRKCG, PRKCA, ADAM17, PRKCD, PRKCE, FOSL2, RAF1, FOSB

Caption: Schematic representation of the dual ERK1-dependent impact on regulated processing and transcription of PrPc. Stimulation of M1/M3 muscarinic receptors triggers PKC-dependent activation of the MEK/ERK signaling pathway. Activated ERK1 then 1) directly phosphorylates ADAM17 on its intracytoplasmic threonine residue at position 735, thereby increasing ADAM17 activity, the processing of PrPc at the 111/112 peptidyl bond, and the secretion of the neuroprotective N1 fragment; 2) increases PrPc promoter transactivation and mRNA levels in an AP1-dependent manner. Mutational analysis indicates that AP-1 directly activates PrPc transcription likely after formation of well documented ERK-1-dependent build-up with phosphorylation of c-Fos and its subsequent association with phospho-c-Jun (). Therefore, under physiological conditions, ERK1 participates via two distinct processes (elevation of both substrate levels and enzyme activity) to an overall increase of the N1-associated neuroprotective phenotype.
